Pathway: L-tryptophan biosynthesis
Organism: Xanthomonas oryzae pv. oryzae (strain PXO99A)

Class: Amino-acid biosynthesis

Sub-pathway: L-tryptophan from chorismate
Step 2 of 5: Anthranilate phosphoribosyltransferase, gene trpD (PXO_04003), UniProt B2SL02, EC 2.4.2.18
  N-(5-phospho-beta-D-ribosyl)anthranilate + diphosphate = 5-phospho-alpha-D-ribose 1-diphosphate + anthranilate [RHEA:11768]
  Cofactors: Mg(2+)
  Function: Catalyzes the transfer of the phosphoribosyl group of 5-phosphorylribose-1-pyrophosphate (PRPP) to anthranilate to yield N-(5'-phosphoribosyl)-anthranilate (PRA).
  Evidence for the pathway: by sequence model
Step 3 of 5: N-(5'-phosphoribosyl)anthranilate isomerase, gene trpF (PXO_01268), UniProt B2SVN9, EC 5.3.1.24
  N-(5-phospho-beta-D-ribosyl)anthranilate = 1-(2-carboxyphenylamino)-1-deoxy-D-ribulose 5-phosphate [RHEA:21540]
  Evidence for the pathway: by sequence model
Step 4 of 5: Indole-3-glycerol phosphate synthase, gene trpC (PXO_04004), UniProt B2SL03, EC 4.1.1.48
  1-(2-carboxyphenylamino)-1-deoxy-D-ribulose 5-phosphate + H(+) = (1S,2R)-1-C-(indol-3-yl)glycerol 3-phosphate + CO2 + H2O [RHEA:23476]
  Evidence for the pathway: by sequence model
Step 5 of 5: Tryptophan synthase alpha chain, gene trpA (PXO_01272), UniProt B2SVN5, EC 4.2.1.20
  (1S,2R)-1-C-(indol-3-yl)glycerol 3-phosphate + L-serine = D-glyceraldehyde 3-phosphate + L-tryptophan + H2O [RHEA:10532]
  Evidence for the pathway: by sequence model
Step 5 of 5: Tryptophan synthase beta chain, gene trpB (PXO_01270), UniProt B2SVN7, EC 4.2.1.20
  (1S,2R)-1-C-(indol-3-yl)glycerol 3-phosphate + L-serine = D-glyceraldehyde 3-phosphate + L-tryptophan + H2O [RHEA:10532]
  Cofactors: pyridoxal 5'-phosphate
  Function: The beta subunit is responsible for the synthesis of L-tryptophan from indole and L-serine.
  Evidence for the pathway: by sequence model
